sulfoquinovose degradation I

Organisms with evidence: Herbaspirillum seropedicae, Escherichia coli str. K-12 substr. MG1655
Source: MetaCyc

Reactions in order:
1. 6-sulfo-α-D-quinovose <=> 6-sulfo-β-D-quinovose (EC 5.1.3.43; RXN-20061)
   enzyme: sulfoquinovose mutarotase, gene not recorded
   enzyme: sulfoquinovose mutarotase [Herbaspirillum seropedicae], encoded by Hsc_3767
2. 6-sulfo-β-D-quinovose => 6-deoxy-6-sulfo-D-fructose (EC 5.3.1.31; RXN-15296)
   enzyme: sulfoquinovose isomerase [Escherichia coli], encoded by yihS (b3880); located in cytosol
3. 6-deoxy-6-sulfo-D-fructose + ATP => 6-deoxy-6-sulfo-D-fructose 1-phosphate + ADP + H+ (EC 2.7.1.184; RXN-15297)
   enzyme: 6-deoxy-6-sulfofructose kinase [Escherichia coli], encoded by yihV (b3883); located in cytosol
4. 6-deoxy-6-sulfo-D-fructose 1-phosphate => (2S)-3-sulfolactaldehyde + glycerone phosphate (EC 4.1.2.57; RXN-15298)
   enzyme: 6-deoxy-6-sulfofructose-1-phosphate aldolase [Escherichia coli], encoded by yihT (b3881); located in cytosol
5. (2S)-3-sulfolactaldehyde + NADH + H+ => (2S)-3-sulfopropanediol + NAD+ (EC 1.1.1.373; RXN-15299)
   enzyme: 3-sulfolactaldehyde reductase [Escherichia coli], encoded by yihU (b3882); located in cytosol

Genes (5): Hsc_3767, yihS, yihV, yihT, yihU

Identifier: PWY-7446
Synonyms: sulphoglycolysis; sulfoglycolysis; sulfo-EMP pathway
Pathway class: Sulfoquinovose Degradation
Linked pathways: glycerone phosphate -> glycolysis I (from glucose 6-phosphate); 6-sulfo-α-D-quinovose -> sulfoquinovosyl diacylglycerides and sulfoquinovosyl glycerol degradation
Expected taxonomic range: Pseudomonadota
Key reactions: 6-deoxy-6-sulfofructose kinase
